Caption: Schematic diagram depicting the role of HFHS diet in female reproductive disorders. Proposed working model of HFHS diet-induced female reproductive and metabolic disorders. The HFHS diet induces heightened levels of serum testosterone, LH, and LH/FSH ratio, as well as an increase in ovarian antral follicles and irregular estrous cycles in female mice. Mechanistically, the HFHS diet disrupts the steroid hormone biosynthesis, glucolipid metabolism, and arginine biosynthesis pathways in the ovary. Furthermore, metabolic dysfunctions, including adiposity, hyperglycemia, and insulin resistance, are observed in HFHS mice. Collectively, these reproductive and metabolic abnormalities contribute to the onset of polycystic ovary syndrome
Paper: High-fat and high-sucrose diet impairs female reproduction by altering ovarian transcriptomic and metabolic signatures. Congcong Liu, et al. J Transl Med. 2024;22(NA). PMC10860219, F9
Pathway figure: Schematic diagram depicting the role of HFHS diet in female reproductive disorders
